Signed pathway graph from BioCarta. Organism: Homo sapiens.

- ATP activates or gives rise to (+) ADP; NDK
- NDK activates or gives rise to (+) ADP; NDK; DNM1
- Ca2+ activates or gives rise to (+) Ca2+
- CaM/Ca ++ is a complex of CaM, Ca2+
- CaM/Ca ++ activates or gives rise to (+) Calcineurin
- Calcineurin activates or gives rise to (+) DNM1; AP2; Amph1/2; PICALM; EPS15; Synaptojanin; EPN1
- AP2 is a complex of PIP2/AP180/AP2/EPSIN/Eps15/Amph1/2/dynamin/synaptojanin
- Amph1/2 is a complex of PIP2/AP180/AP2/EPSIN/Eps15/Amph1/2/dynamin/synaptojanin
- DNM1 is released or formed from PIP2/AP180/AP2/EPSIN/Eps15/Amph1/2/dynamin/synaptojanin
- EPN1 is released or formed from PIP2/AP180/AP2/EPSIN/Eps15/Amph1/2/dynamin/synaptojanin
- EPS15 is released or formed from PIP2/AP180/AP2/EPSIN/Eps15/Amph1/2/dynamin/synaptojanin
- PICALM is released or formed from PIP2/AP180/AP2/EPSIN/Eps15/Amph1/2/dynamin/synaptojanin
- PIP2/AP180/AP2 is a complex of AP2, PICALM, PIP2
- PIP2/AP180/AP2/EPSIN is a complex of EPN1, PIP2/AP180/AP2
- PIP2/AP180/AP2/EPSIN/Eps15 is a complex of EPS15, PIP2/AP180/AP2/EPSIN
- PIP2/AP180/AP2/EPSIN/Eps15/Amph1/2 is a complex of Amph1/2, PIP2/AP180/AP2/EPSIN/Eps15
- PIP2/AP180/AP2/EPSIN/Eps15/Amph1/2/dynamin is a complex of DNM1, PIP2/AP180/AP2/EPSIN/Eps15/Amph1/2
- PIP2/AP180/AP2/EPSIN/Eps15/Amph1/2/dynamin/synaptojanin is a complex of Synaptojanin, PIP2/AP180/AP2/EPSIN/Eps15/Amph1/2/dynamin
- PIP2/AP180/AP2/EPSIN/Eps15/Amph1/2/dynamin/synaptojanin promotes (+) endocytosis (process)
- Synaptojanin is released or formed from PIP2/AP180/AP2/EPSIN/Eps15/Amph1/2/dynamin/synaptojanin

Genes (5): CALM3, DNM1, EPN1, EPS15, PICALM

Pathway: endocytotic role of ndk phosphins and dynamin